Organism: Drosophila melanogaster (Fruit fly)

Sub-pathway: AMP from IMP
Step 1 of 2: Adenylosuccinate synthetase, gene Adss, UniProt Q9Y0Y2, EC 6.3.4.4
  IMP + L-aspartate + GTP = N(6)-(1,2-dicarboxyethyl)-AMP + GDP + phosphate + 2 H(+) [RHEA:15753]
  Cofactors: Mg(2+)
  Location: Cytoplasm
  Evidence for the pathway: by sequence model

Pathway: AMP biosynthesis via de novo pathway (purine metabolism) in Drosophila melanogaster (Fruit fly).
